Curated chemical-gene interactions, Comparative Toxicogenomics Database
Organism: Sus scrofa

The compound results in decreased expression of protein:
- COL4A2 (PMID 21307347)

The compound results in decreased expression of mRNA:
- COL4A3 (PMID 21307347)

Interactions in context:
- the compound inhibits the reaction [NOC 18 results in increased expression of COL4A2 protein] (PMID 21307347)
- the compound inhibits the reaction [NOC 18 results in increased expression of COL4A3 mRNA] (PMID 21307347)
- the compound inhibits the reaction [NOC 18 results in increased expression of [ITGAV protein binds to ITGB3 protein]] (PMID 21307347)

Compound: KT 5823 (MeSH C073601)
